A mathematical model

Component membrane
  values: V = -78.0414 millivolt, C = 10 microF per cm2
  d(V)/dtime = (-(i_Na + i_si + i_K2 + i_x1 + i_x2 + i_qr + i_K1 + i_Na_b + i_Cl_b)) / C
Component fast_sodium_current
  values: E_Na = 40 millivolt, g_Na = 150 milliS per cm2
  i_Na = g_Na * m^3 * h * (V - E_Na)
Component fast_sodium_current_m_gate
  values: m = 0.0256685
  alpha_m = 1 * (V + 47) / (1 - exp((-(V + 47)) / 10))
  beta_m = 40 * exp((-0.056) * (V + 72))
  d(m)/dtime = alpha_m * (1 - m) - beta_m * m
Component fast_sodium_current_h_gate
  values: h = 0.786564
  alpha_h = 0.0085 * exp((-0.184) * (V + 71))
  beta_h = 2.5 / (exp((-0.082) * (V + 10)) + 1)
  d(h)/dtime = alpha_h * (1 - h) - beta_h * h
Component secondary_inward_current
  values: g_si = 0.8 milliS per cm2, g_si_ = 0.04 milliS per cm2, E_si = 70 millivolt
  i_si = g_si * d * f * (V - E_si) + g_si_ * d1 * (V - E_si)
Component secondary_inward_current_d_gate
  values: d = 0.00293135
  alpha_d = 0.002 * (V + 40) / (1 - exp((-0.1) * (V + 40)))
  beta_d = 0.02 * exp((-0.0888) * (V + 40))
  d(d)/dtime = alpha_d * (1 - d) - beta_d * d
Component secondary_inward_current_f_gate
  values: f = 0.808739
  alpha_f = 0.000987 * exp((-0.04) * (V + 60))
  beta_f = 0.02 / (exp((-0.087) * (V + 26)) + 1)
  d(f)/dtime = alpha_f * (1 - f) - beta_f * f
Component secondary_inward_current_d1_gate
  d1 = 1 / (1 + exp((-0.15) * (V + 40)))
Component pacemaker_potassium_current
  values: E_K = -110 millivolt
  i_K2 = I_K2 * s
  I_K2 = 2.8 * (exp((V - E_K) / 25) - 1) / (exp((V + 60) / 12.5) + exp((V + 60) / 25))
Component pacemaker_potassium_current_s_gate
  values: s = 0.75474, E_s = -52 millivolt
  alpha_s = 0.001 * (V - E_s) / (1 - exp((-0.2) * (V - E_s)))
  beta_s = 5e-05 * exp((-0.067) * (V - E_s))
  d(s)/dtime = alpha_s * (1 - s) - beta_s * s
Component plateau_potassium_current1
  i_x1 = x1 * I_x1
  I_x1 = 1.2 * (exp((V + 95) / 25) - 1) / exp((V + 45) / 25)
Component plateau_potassium_current1_x1_gate
  values: x1 = 0.0203029
  alpha_x1 = 0.0005 * exp((V + 50) / 12.1) / (1 + exp((V + 50) / 17.5))
  beta_x1 = 0.0013 * exp((-(V + 20)) / 16.67) / (1 + exp((-(V + 20)) / 25))
  d(x1)/dtime = alpha_x1 * (1 - x1) - beta_x1 * x1
Component plateau_potassium_current2
  i_x2 = x2 * I_x2
  I_x2 = 25 + 1 * 0.385 * V
Component plateau_potassium_current2_x2_gate
  values: x2 = 0.0176854
  alpha_x2 = 0.000127 * 1 / (1 + exp((-(V + 19)) / 5))
  beta_x2 = 0.0003 * exp((-(V + 20)) / 16.67) / (1 + exp((-(V + 20)) / 25))
  d(x2)/dtime = alpha_x2 * (1 - x2) - beta_x2 * x2
Component transient_chloride_current
  values: E_Cl = -70 millivolt, g_qr = 2.5 milliS per cm2
  i_qr = g_qr * q * r * (V - E_Cl)
Component transient_chloride_current_q_gate
  values: q = 3.11286
  alpha_q = 0.008 * V / (1 - exp((-0.1) * V))
  beta_q = 0.08 * exp((-0.0888) * V)
  d(q)/dtime = alpha_q * (1 - q) - beta_q * q
Component transient_chloride_current_r_gate
  values: r = 0.135001
  alpha_r = 0.00018 * exp((-0.04) * (V + 80))
  beta_r = 0.02 / (exp((-0.087) * (V + 26)) + 1)
  d(r)/dtime = alpha_r * (1 - r) - beta_r * r
Component time_independent_outward_current
  values: E_K1 = -30 millivolt
  i_K1 = I_K2 / 2.8 + 0.2 * (V - E_K1) / (1 - exp((-(V - E_K1)) / 25))
Component sodium_background_current
  values: g_Nab = 0.105 milliS per cm2
  i_Na_b = g_Nab * (V - E_Na)
Component chloride_background_current
  values: g_Clb = 0.01 milliS per cm2
  i_Cl_b = g_Clb * (V - E_Cl)

This is McAllister-Noble-Tsien Purkinje Fibre Model 1975 (CellML model, repository ModelEngineering/ExplorerSB).

Publication: PMID 1185607

This is a code and units checked version of the model including two variants - A and B - with different formulations for the transient chloride current r gate. The kinetics for this gate in Model B come from an extensive study by Fozzard and Hiraoka. Results using model A are very dependent on initial conditions. Model B has a notch which is less frequency labile than that of model A. This is model A. The model runs in both OpenCell and COR to replicate the published results. The units have been checked and are consistent.
Following Denis Noble's 1962 model of cardiac action potentials in Purkinje fibres, the next significant development in cardiac membrane modelling occurred when R.E. McAllister, D. Noble and R.W. Tsien (1975) published a paper which formulated new ionic current equations based on new experimental data. The description of the kinetics of the currents is still based on the Hodgkin-Huxley formalism, but the currents themselves incorporate some significant new changes, and the total ionic current is broken down into nine discrete, individual ionic fluxes (see the figure below).
The complete original paper reference is cited below:
Reconstruction of the Electrical Activity of Cardiac Purkinje Fibres, McAllister, R.E. Noble, D. and Tsien, R.W. 1975, Journal of Physiology, 251, 1-59. PubMed ID: 1185607